# Neurospora intermedia Drug Metabolism (SMP0128307)

Organism: Homo sapiens
Category: Metabolic

## Compounds and other labels in the diagram
Amino acids; Protein